Hydrocarbons
Magallana gigas, Comparative Toxicogenomics Database, MeSH D006838

Hydrocarbons results in increased expression of mRNA:
- FMO-2, MAOA (PMID 15245914)
